Pathway figure: Cooperative mechanisms among receptor-type protein tyrosine phosphatase (RPTP)-based and neurexin-based synapse organizing complexes
Paper: Protein tyrosine phosphatases PTPδ, PTPσ, and LAR: presynaptic hubs for synapse organization. Hideto Takahashi, et al. Trends Neurosci. ;36(9):522-534. PMC3789601, Figure 4
Automatic matches of the figure's words to Drosophila melanogaster gene names (unchecked): Lar, pt, Ptpa, CASK, Liprin-alpha

Caption: Cooperative mechanisms among receptor-type protein tyrosine phosphatase (RPTP)-based and neurexin-based synapse organizing complexes. (A) Netrin-G ligand-3 (NGL-3) and the neurotrophin receptor TrkC bind to distinct domains of PTPσ [the first two fibronectin III (FNIII) domains for NGL-3 [] and the Ig domains for TrkC []]. Therefore, NGL-3 and TrkC could cooperatively regulate excitatory synapse organization through possible simultaneous binding to PTPσ. Although domain mapping has not been reported for the other RPTP partners, their regulation by meA and meB splicing suggests that interleukin-1-receptor accessory protein-like 1 (IL1RAPL1) and interleukin-1 receptor accessory protein (IL1RAcP) also bind to the Ig domains. Thus, NGL-3, which can bind to all RPTPs, might be rather unique in simultaneously binding to RPTPs along with a variety of other postsynaptic partners. (B) NGL-3 and IL1RAPL1 can each bind to the first two PDZ domains of PSD-95 [,], and neuroligins bind to the third PDZ domain of PSD-95 ([]). Leucine-rich repeat transmembrane proteins (LRRTMs) also bind PSD-95 [], Thus, scaffolding by PSD-95, which itself forms head-to-head multimers, and other members of the MAGUK family, may stabilize many of these trans-synaptic complexes and function to transduce the anterograde synapse organizing signal by recruiting postsynaptic receptors, other scaffolds, and signaling proteins. (C) The most direct known link from RPTPs to neurexins is through liprin-α binding to CASK, which in turn binds to neurexins []. However, cultured cortical neurons lacking CASK exhibit normal evoked glutamatergic and GABAergic transmission [] and Caenorhabditis elegans liprin-α and CASK orthologs Syd-2 and Lin-2 do not colocalize or genetically interact [], raising questions about the importance of this link. Another key pathway recently identified in Drosophila [] links the neurexin DNrx-1 to the liprin-α DSyd-2 through DSyd-1, a Rho GTPase-activating protein that contains PDZ and C2 domains initially identified from a C. elegans screen for genes contributing to synapse development []. It is not yet clear whether Syd-1 directly binds liprin-α or whether they interact through simultaneous binding to ERC [].
